EC 3.2.1.189: dioscin glycosidase (diosgenin-forming)

Other names: dioscin glycosidase (aglycone-forming)
Class: Hydrolases (EC 3.-.-.-) > Glycosylases (EC 3.2.-.-) > Glycosidases, i.e. enzymes hydrolyzing O- and S-glycosyl compounds (EC 3.2.1.-)
Reaction catalysed:
- dioscin + 3 H2O = diosgenin + 2 L-rhamnopyranose + D-glucose
Rhea reactions: dioscin + 3 H2O = diosgenin + 2 L-rhamnopyranose + D-glucose (RHEA:36827)
Comments:
- The enzyme is involved in degradation of the steroid saponin dioscin by some fungi of the Absidia genus.
- The enzyme can also hydrolyze 3-O-[alpha-L-Ara-(1->4)-[alpha-L-Rha-(1->2)]-beta-D-Glc]diosgenin into diosgenin and free sugars as the final products.
- (cf. EC 3.2.1.190).
